Loira2012_MetabolicNetwork_Y.lipolytica (BioModels MODEL1111190000): Reactions with no subsystem (part 5 of 7)
Organism: Yarrowia lipolytica
1296 reactions and 631 genes.

709. C-s24 sterol reductase
   ergosta-5,7,22,24(28)-tetraen-3beta-ol + H+ + NADPH => ergosterol + NADP(+)  (endoplasmic reticulum)
   Genes: YALI0D19206g

710. acyl-CoA:sterol acyltransferase
   ergosterol + oleoyl-CoA <=> CoA + ergosteryl oleate  (endoplasmic reticulum)
   Genes: YALI0F06578g

711. isa ergosterol ester
   ergosteryl oleate => ergosterol ester  (endoplasmic reticulum)

712. acyl-CoA:sterol acyltransferase
   ergosterol + palmitoleoyl-CoA <=> CoA + ergosteryl palmitoleate  (endoplasmic reticulum)
   Genes: YALI0F06578g

713. isa ergosterol ester
   ergosteryl palmitoleate => ergosterol ester  (endoplasmic reticulum)

714. glucose 6-phosphate dehydrogenase
   D-glucose 6-phosphate + NADP(+) => 6-O-phosphono-D-glucono-1,5-lactone + H+ + NADPH  (endoplasmic reticulum)

715. microsomal beta-keto-reductase
   3-oxoicosanoyl-CoA + H+ + NADPH <=> 3-hydroxyicosanoyl-CoA + NADP(+)  (endoplasmic reticulum)
   Genes: YALI0A06787g

716. microsomal beta-keto-reductase
   3-oxodocosanoyl-CoA + H+ + NADPH <=> 3-hydroxydocosanoyl-CoA + NADP(+)  (endoplasmic reticulum)
   Genes: YALI0A06787g

717. microsomal beta-keto-reductase
   3-oxotetracosanoyl-CoA + H+ + NADPH <=> 3-hydroxytetracosanoyl-CoA + NADP(+)  (endoplasmic reticulum)
   Genes: YALI0A06787g

718. microsomal beta-keto-reductase
   3-oxohexacosanoyl-CoA + H+ + NADPH <=> (S)-3-hydroxyhexacosanoyl-CoA + NADP(+)  (endoplasmic reticulum)
   Genes: YALI0A06787g

719. isa acyl-CoA
   (S)-3-hydroxyhexacosanoyl-CoA => acyl-CoA  (endoplasmic reticulum)

720. glycerol-3-phosphate/dihydroxyacetone phosphate acyltransferase
   acyl-CoA + dihydroxyacetone phosphate <=> acylglycerone phosphates + CoA  (endoplasmic reticulum)
   Genes: YALI0C00209g

721. glycerol-3-phosphate/dihydroxyacetone phosphate acyltransferase
   acyl-CoA + glycerol 3-phosphate <=> 1-acyl-sn-glycerol 3-phosphate + CoA + 2 H+  (endoplasmic reticulum)
   Genes: YALI0C00209g

722. 1-acyl-sn-gylcerol-3-phosphate acyltransferase
   1-acyl-sn-glycerol 3-phosphate + acyl-CoA <=> CoA + 4 H+ + phosphatidate  (endoplasmic reticulum)
   Genes: YALI0F19514g

723. CDP-diacylglycerol synthase
   CTP + H+ + phosphatidate <=> CDP-diacylglycerol + pyrophosphate  (endoplasmic reticulum)
   Genes: YALI0E14443g

724. phosphatidylserine synthase
   CDP-diacylglycerol + L-serine <=> CMP + 2 H+ + phosphatidyl-L-serine  (endoplasmic reticulum)
   Genes: YALI0D08514g

725. microsomal beta-keto-reductase
   3-oxopalmitoyl-CoA + H+ + NADPH <=> (S)-3-hydroxypalmitoyl-CoA + NADP(+)  (endoplasmic reticulum)
   Genes: YALI0A06787g

726. isa acyl-CoA
   (S)-3-hydroxypalmitoyl-CoA => acyl-CoA  (endoplasmic reticulum)

727. microsomal beta-keto-reductase
   3-oxooctadecanoyl-CoA + H+ + NADPH <=> 3-hydroxyoctadecanoyl-CoA + NADP(+)  (endoplasmic reticulum)
   Genes: YALI0A06787g

728. isa acyl-CoA
   3-hydroxyoctadecanoyl-CoA => acyl-CoA  (endoplasmic reticulum)

729. microsomal beta-keto-reductase
   3-oxotetradecanoyl-CoA + H+ + NADPH <=> (S)-3-hydroxytetradecanoyl-CoA + NADP(+)  (endoplasmic reticulum)
   Genes: YALI0A06787g

730. isa acyl-CoA
   (S)-3-hydroxytetradecanoyl-CoA => acyl-CoA  (endoplasmic reticulum)

731. 3-dehydrosphinganine reductase
   3-ketosphinganine + 2 H+ + NADPH <=> NADP(+) + sphinganine  (endoplasmic reticulum)
   Genes: YALI0B17688g

732. ceramide-1 hydroxylase (24C)
   H+ + ceramide-1 (C24) + NADPH + oxygen <=> ceramide-2 (C24) + NADP(+) + H2O  (endoplasmic reticulum)
   Genes: YALI0E17347g

733. dihydroceramidase
   ceramide-2 (C24) => phytosphingosine + lignoceric acid  (endoplasmic reticulum)
   Genes: YALI0D20262g

734. isa fatty acid
   lignoceric acid => fatty acid  (endoplasmic reticulum)

735. serine esterase
   2 fatty acid + H+ + sn-glycero-3-phosphocholine <=> phosphatidylcholine + 2 H2O  (endoplasmic reticulum)
   Genes: YALI0B11044g

736. dihydroceramidase
   sphinganine + lignoceric acid <=> ceramide-1 (C24)  (endoplasmic reticulum)
   Genes: YALI0D20262g

737. ceramide-1 synthase (24C)
   sphinganine + tetracosanoyl-CoA <=> CoA + H+ + ceramide-1 (C24)  (endoplasmic reticulum)
   Genes: YALI0F06424g

738. ceramide-1 hydroxylase (24C)
   H+ + ceramide-1 (C24) + NADPH + oxygen <=> ceramide-2' (C24) + NADP(+) + H2O  (endoplasmic reticulum)
   Genes: YALI0F12749g

739. IPS phospholipase C
   inositol-P-ceramide B' (C24) + H2O <=> 1D-myo-inositol 3-phosphate + ceramide-2' (C24)  (endoplasmic reticulum)
   Genes: YALI0D18458g

740. IPS phospholipase C
   inositol-P-ceramide A (C24) + H2O <=> 1D-myo-inositol 3-phosphate + ceramide-1 (C24)  (endoplasmic reticulum)
   Genes: YALI0D18458g

741. IPS phospholipase C
   inositol-P-ceramide A (C26) + H2O <=> 1D-myo-inositol 3-phosphate + ceramide-1 (C26)  (endoplasmic reticulum)
   Genes: YALI0D18458g

742. IPS phospholipase C
   inositol-P-ceramide B' (C26) + H2O <=> 1D-myo-inositol 3-phosphate + ceramide-2' (C26)  (endoplasmic reticulum)
   Genes: YALI0D18458g

743. IPS phospholipase C
   inositol-P-ceramide B (C24) + H2O <=> 1D-myo-inositol 3-phosphate + ceramide-2 (C24)  (endoplasmic reticulum)
   Genes: YALI0D18458g

744. IPS phospholipase C
   inositol-P-ceramide B (C26) + H2O <=> 1D-myo-inositol 3-phosphate + ceramide-2 (C26)  (endoplasmic reticulum)
   Genes: YALI0D18458g

745. IPS phospholipase C
   inositol-P-ceramide C (C24) + H2O <=> 1D-myo-inositol 3-phosphate + ceramide-3 (C24)  (endoplasmic reticulum)
   Genes: YALI0D18458g

746. IPS phospholipase C
   inositol-P-ceramide C (C26) + H2O <=> 1D-myo-inositol 3-phosphate + ceramide-3 (C26)  (endoplasmic reticulum)
   Genes: YALI0D18458g

747. IPS phospholipase C
   inositol-P-ceramide D (C24) + H2O <=> 1D-myo-inositol 3-phosphate + ceramide-4 (C24)  (endoplasmic reticulum)
   Genes: YALI0D18458g

748. IPS phospholipase C
   inositol-P-ceramide D (C26) + H2O <=> 1D-myo-inositol 3-phosphate + ceramide-4 (C26)  (endoplasmic reticulum)
   Genes: YALI0D18458g

749. ceramide-4 synthase (26C)
   H+ + ceramide-3 (C26) + NADPH + oxygen <=> ceramide-4 (C26) + NADP(+) + H2O  (endoplasmic reticulum)
   Genes: YALI0F12749g

750. ceramide-1 hydroxylase (26C)
   H+ + ceramide-1 (C26) + NADPH + oxygen <=> ceramide-2 (C26) + NADP(+) + H2O  (endoplasmic reticulum)
   Genes: YALI0E17347g

751. dihydroceramidase
   ceramide-2 (C26) => cerotic acid + phytosphingosine  (endoplasmic reticulum)
   Genes: YALI0D20262g

752. sphingolipid long chain base kinase (phytosphingosine)
   ATP + phytosphingosine => ADP + H+ + phytosphingosine 1-phosphate  (endoplasmic reticulum)
   Genes: YALI0B11154g

753. Phytosphingosine phosphate lyase
   phytosphingosine 1-phosphate => 2-hydroxyhexadecanal + O-phosphoethanolamine  (endoplasmic reticulum)
   Genes: YALI0E28237g

754. sphingoid base-phosphate phosphatase (phytosphingosine 1-phosphate)
   phytosphingosine 1-phosphate + H2O => phosphate + phytosphingosine  (endoplasmic reticulum)
   Genes: YALI0E21197g

755. phytosphingosine synthesis
   H+ + NADPH + oxygen + sphinganine <=> NADP(+) + phytosphingosine + H2O  (endoplasmic reticulum)
   Genes: YALI0E17347g

756. ceramide-1 hydroxylase (26C)
   H+ + ceramide-1 (C26) + NADPH + oxygen <=> ceramide-2' (C26) + NADP(+) + H2O  (endoplasmic reticulum)
   Genes: YALI0F12749g

757. IPS phospholipase C
   mannosylinositol phosphorylceramide B' (C26) + H2O <=> mannose-1D-myo-inositol 1-phosphate + ceramide-2' (C26)  (endoplasmic reticulum)
   Genes: YALI0D18458g

758. IPS phospholipase C
   inositol phosphomannosylinositol phosphoceramide B' (C26) + H2O <=> mannose-(1D-myo-inositol 1-phosphate)2 + ceramide-2' (C26)  (endoplasmic reticulum)
   Genes: YALI0D18458g

759. IPS phospholipase C
   inositol phosphomannosylinositol phosphoceramide A (C24) + H2O <=> mannose-(1D-myo-inositol 1-phosphate)2 + ceramide-1 (C24)  (endoplasmic reticulum)
   Genes: YALI0D18458g

760. IPS phospholipase C
   mannosylinositol phosphorylceramide A (C24) + H2O <=> mannose-1D-myo-inositol 1-phosphate + ceramide-1 (C24)  (endoplasmic reticulum)
   Genes: YALI0D18458g

761. IPS phospholipase C
   mannosylinositol phosphorylceramide A (C26) + H2O <=> mannose-1D-myo-inositol 1-phosphate + ceramide-1 (C26)  (endoplasmic reticulum)
   Genes: YALI0D18458g

762. dihydroceramidase
   sphinganine + cerotic acid <=> ceramide-1 (C26)  (endoplasmic reticulum)
   Genes: YALI0D20262g

763. IPS phospholipase C
   inositol phosphomannosylinositol phosphoceramide A (C26) + H2O <=> mannose-(1D-myo-inositol 1-phosphate)2 + ceramide-1 (C26)  (endoplasmic reticulum)
   Genes: YALI0D18458g

764. IPS phospholipase C
   inositol phosphomannosylinositol phosphoceramide B' (C24) + H2O <=> mannose-(1D-myo-inositol 1-phosphate)2 + ceramide-2' (C24)  (endoplasmic reticulum)
   Genes: YALI0D18458g

765. IPS phospholipase C
   mannosylinositol phosphorylceramide B' (C24) + H2O <=> mannose-1D-myo-inositol 1-phosphate + ceramide-2' (C24)  (endoplasmic reticulum)
   Genes: YALI0D18458g

766. IPS phospholipase C
   mannosylinositol phosphorylceramide B (C24) + H2O <=> mannose-1D-myo-inositol 1-phosphate + ceramide-2 (C24)  (endoplasmic reticulum)
   Genes: YALI0D18458g

767. ceramide-3 synthase (24C)
   H+ + ceramide-2 (C24) + NADPH + oxygen <=> ceramide-3 (C24) + NADP(+) + H2O  (endoplasmic reticulum)
   Genes: YALI0F12749g

768. ceramide-4 synthase (24C)
   H+ + ceramide-3 (C24) + NADPH + oxygen <=> ceramide-4 (C24) + NADP(+) + H2O  (endoplasmic reticulum)
   Genes: YALI0F12749g

769. ceramide-3 synthase (26C)
   H+ + ceramide-2 (C26) + NADPH + oxygen <=> ceramide-3 (C26) + NADP(+) + H2O  (endoplasmic reticulum)
   Genes: YALI0F12749g

770. IPS phospholipase C
   mannosylinositol phosphorylceramide C (C26) + H2O <=> mannose-1D-myo-inositol 1-phosphate + ceramide-3 (C26)  (endoplasmic reticulum)
   Genes: YALI0D18458g

771. IPS phospholipase C
   inositol phosphomannosylinositol phosphoceramide C (C26) + H2O <=> mannose-(1D-myo-inositol 1-phosphate)2 + ceramide-3 (C26)  (endoplasmic reticulum)
   Genes: YALI0D18458g

772. IPS phospholipase C
   inositol phosphomannosylinositol phosphoceramide B (C24) + H2O <=> mannose-(1D-myo-inositol 1-phosphate)2 + ceramide-2 (C24)  (endoplasmic reticulum)
   Genes: YALI0D18458g

773. IPS phospholipase C
   inositol phosphomannosylinositol phosphoceramide B (C26) + H2O <=> mannose-(1D-myo-inositol 1-phosphate)2 + ceramide-2 (C26)  (endoplasmic reticulum)
   Genes: YALI0D18458g

774. IPS phospholipase C
   mannosylinositol phosphorylceramide B (C26) + H2O <=> mannose-1D-myo-inositol 1-phosphate + ceramide-2 (C26)  (endoplasmic reticulum)
   Genes: YALI0D18458g

775. IPS phospholipase C
   mannosylinositol phosphorylceramide C (C24) + H2O <=> mannose-1D-myo-inositol 1-phosphate + ceramide-3 (C24)  (endoplasmic reticulum)
   Genes: YALI0D18458g

776. IPS phospholipase C
   inositol phosphomannosylinositol phosphoceramide C (C24) + H2O <=> mannose-(1D-myo-inositol 1-phosphate)2 + ceramide-3 (C24)  (endoplasmic reticulum)
   Genes: YALI0D18458g

777. IPS phospholipase C
   inositol phosphomannosylinositol phosphoceramide D (C24) + H2O <=> mannose-(1D-myo-inositol 1-phosphate)2 + ceramide-4 (C24)  (endoplasmic reticulum)
   Genes: YALI0D18458g

778. IPS phospholipase C
   mannosylinositol phosphorylceramide D (C24) + H2O <=> mannose-1D-myo-inositol 1-phosphate + ceramide-4 (C24)  (endoplasmic reticulum)
   Genes: YALI0D18458g

779. IPS phospholipase C
   mannosylinositol phosphorylceramide D (C26) + H2O <=> mannose-1D-myo-inositol 1-phosphate + ceramide-4 (C26)  (endoplasmic reticulum)
   Genes: YALI0D18458g

780. IPS phospholipase C
   inositol phosphomannosylinositol phosphoceramide D (C26) + H2O <=> mannose-(1D-myo-inositol 1-phosphate)2 + ceramide-4 (C26)  (endoplasmic reticulum)
   Genes: YALI0D18458g

781. phytoceramidase
   phytosphingosine + lignoceric acid => ceramide-2 (C24)  (endoplasmic reticulum)
   Genes: YALI0D20262g

782. phytoceramidase
   phytosphingosine + cerotic acid => ceramide-2 (C26)  (endoplasmic reticulum)
   Genes: YALI0D20262g

783. sphingolipid long chain base kinase (sphinganine)
   ATP + sphinganine => ADP + H+ + sphinganine 1-phosphate  (endoplasmic reticulum)
   Genes: YALI0B11154g

784. sphinganine phosphate lyase
   sphinganine 1-phosphate => hexadecanal + O-phosphoethanolamine  (endoplasmic reticulum)
   Genes: YALI0E28237g

785. isa fatty acid
   hexadecanal => fatty acid  (endoplasmic reticulum)

786. sphingoid base-phosphate phosphatase (sphinganine 1-phosphatase)
   sphinganine 1-phosphate + H2O => phosphate + sphinganine  (endoplasmic reticulum)
   Genes: YALI0E21197g

787. catalase
   2 hydrogen peroxide => oxygen + 2 H2O  (cytoplasm)
   Genes: YALI0E34749g or YALI0E34265g

788. catalase
   2 hydrogen peroxide => oxygen + 2 H2O  (peroxisome)
   Genes: YALI0F30987g

789. CDP-diacylglycerol synthase
   CTP + H+ + phosphatidate <=> CDP-diacylglycerol + pyrophosphate  (mitochondrion)
   Genes: YALI0E14443g

790. cardiolipin synthase
   CDP-diacylglycerol + phosphatidylglycerol => cardiolipin + CMP  (mitochondrion)
   Genes: YALI0F23837g

791. phosphatidylglycerolphosphate synthase
   3-(3-sn-phosphatidyl)-sn-glycerol 1-phosphate + CMP <=> CDP-diacylglycerol + glycerol 3-phosphate  (mitochondrion)
   Genes: YALI0E14102g

792. phosphatidylinositol synthase
   CDP-diacylglycerol + myo-inositol => 1-phosphatidyl-1D-myo-inositol + CMP + 2 H+  (mitochondrion)
   Genes: YALI0F20328g

793. phosphatidylinositol phosphate phosphatase
   1-phosphatidyl-1D-myo-inositol 3-phosphate + H2O <=> 1-phosphatidyl-1D-myo-inositol + 2 H+ + phosphate  (mitochondrion)
   Genes: YALI0D05995g

794. phosphatidylinositol phosphate phosphatase
   1-phosphatidyl-1D-myo-inositol 4-phosphate + H2O <=> 1-phosphatidyl-1D-myo-inositol + 2 H+ + phosphate  (mitochondrion)
   Genes: YALI0D05995g

795. phosphatidylserine synthase
   CDP-diacylglycerol + L-serine <=> CMP + 2 H+ + phosphatidyl-L-serine  (mitochondrion)
   Genes: YALI0D08514g

796. phosphatidylserine decarboxylase
   phosphatidyl-L-serine => CO2 + phosphatidylethanolamine  (mitochondrion)
   Genes: YALI0D21604g

797. phosphatidylethanolamine methyltransferase
   phosphatidylethanolamine + S-adenosyl-L-methionine => H+ + phosphatidyl-N-methylethanolamine + S-adenosyl-L-homocysteine  (mitochondrion)
   Genes: YALI0E12441g

798. phospholipid methyltransferase
   phosphatidyl-N-methylethanolamine + S-adenosyl-L-methionine => H+ + phosphatidyl-N,N-dimethylethanolamine + S-adenosyl-L-homocysteine  (mitochondrion)
   Genes: YALI0E12441g

799. phospholipid methyltransferase
   phosphatidyl-N,N-dimethylethanolamine + S-adenosyl-L-methionine => phosphatidylcholine + S-adenosyl-L-homocysteine  (mitochondrion)
   Genes: YALI0E12441g

800. glycerol-3-phosphate dehydrogenase (fad)
   FAD + glycerol 3-phosphate => FADH2 + dihydroxyacetone phosphate  (mitochondrion)
   Genes: YALI0B13970g

801. glycerol-3-phosphate dehydrogenase (NAD)
   dihydroxyacetone phosphate + H+ + NADH => NAD + glycerol 3-phosphate  (mitochondrion)
   Genes: YALI0B02948g

802. phosphatidyl glycerol phospholipase C
   phosphatidylglycerol + H2O <=> diglyceride + glycerol 3-phosphate  (mitochondrion)
   Genes: YALI0F08217g

803. cholinephosphotransferase
   1,2-dioleoylglycerol + CDP-choline <=> 1,2-dioleoyl-sn-glycero-3-phosphocholine + CMP  (endoplasmic reticulum)
   Genes: YALI0C10989g

804. isa phosphatidylcholine
   1,2-dioleoyl-sn-glycero-3-phosphocholine => phosphatidylcholine  (endoplasmic reticulum)

805. cis-prenyltransferase step 01
   farnesyl diphosphate + isopentenyl diphosphate <=> pyrophosphate + geranylgeranyl diphosphate  (lipid particle)
   Genes: YALI0D17556g or YALI0C18799g

806. cis-prenyltransferase step 02
   geranylgeranyl diphosphate + isopentenyl diphosphate <=> pyrophosphate + 3 H+ + pentaprenyl diphosphate  (lipid particle)
   Genes: YALI0D17556g or YALI0C18799g

807. cis-prenyltransferase step 03
   isopentenyl diphosphate + pentaprenyl diphosphate <=> pyrophosphate + hexaprenyl diphosphate  (lipid particle)
   Genes: YALI0D17556g or YALI0C18799g

808. cis-prenyltransferase step 04
   3 H+ + hexaprenyl diphosphate + isopentenyl diphosphate <=> pyrophosphate + heptaprenyl diphosphate  (lipid particle)
   Genes: YALI0D17556g or YALI0C18799g

809. cis-prenyltransferase step 05
   heptaprenyl diphosphate + isopentenyl diphosphate <=> pyrophosphate + octaprenyl diphosphate  (lipid particle)
   Genes: YALI0D17556g or YALI0C18799g

810. cis-prenyltransferase step 06
   isopentenyl diphosphate + octaprenyl diphosphate <=> pyrophosphate + nonaprenyl diphosphate  (lipid particle)
   Genes: YALI0D17556g or YALI0C18799g

811. cis-prenyltransferase step 07
   isopentenyl diphosphate + nonaprenyl diphosphate <=> decaprenyl diphosphate + pyrophosphate  (lipid particle)
   Genes: YALI0D17556g or YALI0C18799g

812. cis-prenyltransferase step 08
   decaprenyl diphosphate + isopentenyl diphosphate <=> pyrophosphate + undecaprenyl diphosphate  (lipid particle)
   Genes: YALI0D17556g or YALI0C18799g

813. cis-prenyltransferase step 09
   isopentenyl diphosphate + undecaprenyl diphosphate <=> pyrophosphate + dodecaprenyl diphosphate  (lipid particle)
   Genes: YALI0D17556g or YALI0C18799g

814. cis-prenyltransferase step 10
   dodecaprenyl diphosphate + isopentenyl diphosphate <=> pyrophosphate + tridecaprenyl diphosphate  (lipid particle)
   Genes: YALI0D17556g or YALI0C18799g

815. cis-prenyltransferase step 11
   isopentenyl diphosphate + tridecaprenyl diphosphate <=> pyrophosphate + tetradecaprenyl diphosphate  (lipid particle)
   Genes: YALI0D17556g or YALI0C18799g

816. cis-prenyltransferase step 12
   isopentenyl diphosphate + tetradecaprenyl diphosphate <=> pyrophosphate + pentadecaprenyl diphosphate  (lipid particle)
   Genes: YALI0D17556g or YALI0C18799g

817. cis-prenyltransferase step 13
   isopentenyl diphosphate + pentadecaprenyl diphosphate <=> pyrophosphate + hexadecaprenyl diphosphate  (lipid particle)
   Genes: YALI0D17556g or YALI0C18799g

818. cis-prenyltransferase step 14
   hexadecaprenyl diphosphate + isopentenyl diphosphate <=> pyrophosphate + heptadecaprenyl diphosphate  (lipid particle)
   Genes: YALI0D17556g or YALI0C18799g

819. cis-prenyltransferase step 15
   heptadecaprenyl diphosphate + isopentenyl diphosphate <=> pyrophosphate + octadecaprenyl diphosphate  (lipid particle)
   Genes: YALI0D17556g or YALI0C18799g

820. cis-prenyltransferase step 16
   isopentenyl diphosphate + octadecaprenyl diphosphate <=> pyrophosphate + nonadecaprenyl diphosphate  (lipid particle)
   Genes: YALI0D17556g or YALI0C18799g

821. cis-prenyltransferase step 17
   isopentenyl diphosphate + nonadecaprenyl diphosphate <=> pyrophosphate + icosaprenyl diphosphate  (lipid particle)
   Genes: YALI0D17556g or YALI0C18799g

822. cis-prenyltransferase step 18
   icosaprenyl diphosphate + isopentenyl diphosphate <=> pyrophosphate + henicosaprenyl diphosphate  (lipid particle)
   Genes: YALI0D17556g or YALI0C18799g

823. cis-prenyltransferase step 19
   henicosaprenyl diphosphate + isopentenyl diphosphate <=> pyrophosphate + docosaprenyl diphosphate  (lipid particle)
   Genes: YALI0D17556g or YALI0C18799g

824. isa dolichol
   docosaprenyl diphosphate => dolichol  (lipid particle)

825. isa dolichol
   henicosaprenyl diphosphate => dolichol  (lipid particle)

826. isa dolichol
   icosaprenyl diphosphate => dolichol  (lipid particle)

827. isa dolichol
   nonadecaprenyl diphosphate => dolichol  (lipid particle)

828. isa dolichol
   octadecaprenyl diphosphate => dolichol  (lipid particle)

829. isa dolichol
   heptadecaprenyl diphosphate => dolichol  (lipid particle)

830. isa dolichol
   hexadecaprenyl diphosphate => dolichol  (lipid particle)

831. isa dolichol
   pentadecaprenyl diphosphate => dolichol  (lipid particle)

832. isa dolichol
   tetradecaprenyl diphosphate => dolichol  (lipid particle)

833. citrate to cis-aconitate(3-)
   citrate(3-) <=> cis-aconitate(3-) + H2O  (cytoplasm)
   Genes: YALI0D09361g

834. cis-aconitate(3-) to isocitrate
   cis-aconitate(3-) + H2O <=> isocitrate(3-)  (cytoplasm)
   Genes: YALI0D09361g

835. isocitrate lyase
   isocitrate(3-) => glyoxylate + succinate  (cytoplasm)
   Genes: YALI0C16885g

836. spontaneous cis-aconitate(3-) to trans-aconitate
   cis-aconitate(3-) <=> trans-aconitate(3-)  (cytoplasm)

837. CMP nucleosidase
   CMP + H2O => ribose-5-phosphate + cytosine  (cytoplasm)

838. cytosine deaminase
   cytosine + H+ + H2O => ammonium + uracil  (cytoplasm)
   Genes: YALI0F22517g

839. deoxyribokinase
   2-deoxy-D-ribose + ATP => 2-deoxy-D-ribose 5-phosphate + ADP + H+  (cytoplasm)
   Genes: YALI0B14927g

840. diacylglycerol pyrophosphate phosphatase
   phosphatidate + H2O <=> diglyceride + 2 H+ + phosphate  (cytoplasm)
   Genes: YALI0B14531g

841. phosphatidylcholine diacylglycerol acyltransferase
   diglyceride + phosphatidylcholine => 1-acylglycerophosphocholine + triglyceride  (cytoplasm)
   Genes: YALI0E16797g

842. dihydoorotic acid dehydrogenase
   (S)-dihydroorotate + oxygen => hydrogen peroxide + orotate  (cytoplasm)
   Genes: YALI0D18920g

843. dihydrofolate reductase
   dihydrofolic acid + H+ + NADPH => THF + NADP(+)  (mitochondrion)
   Genes: YALI0C12771g

844. dihydroneopterin aldolase
   7,8-dihydroneopterin => 2-amino-6-(hydroxymethyl)-7,8-dihydropteridin-4-ol + glycolaldehyde  (mitochondrion)
   Genes: YALI0A02541g

845. 2-amino-4-hydroxy-6-hydroxymethyldihydropteridine diphosphokinase
   2-amino-6-(hydroxymethyl)-7,8-dihydropteridin-4-ol + ATP => (2-amino-4-hydroxy-7,8-dihydropteridin-6-yl)methyl trihydrogen diphosphate + AMP + H+  (mitochondrion)
   Genes: YALI0A02541g

846. dihydropteroate synthase
   (2-amino-4-hydroxy-7,8-dihydropteridin-6-yl)methyl trihydrogen diphosphate + 4-aminobenzoate => 7,8-dihydropteroate + pyrophosphate  (mitochondrion)
   Genes: YALI0A02541g

847. dihydropteroate synthase
   2-amino-6-(hydroxymethyl)-7,8-dihydropteridin-4-ol + 4-aminobenzoate => 7,8-dihydropteroate + H2O  (mitochondrion)
   Genes: YALI0A02541g

848. enoyl-CoA hydratase
   3-hydroxyacyl-CoA <=> trans-2,3-didehydroacyl-CoA + H2O  (endoplasmic reticulum)
   Genes: YALI0F11935g

849. ethanolamine kinase
   ATP + ethanolamine => ADP + H+ + O-phosphoethanolamine  (cytoplasm)
   Genes: YALI0E16907g

850. ethyl acetate-hydrolyzing esterase
   ethyl acetate + H2O => acetate + ethanol + H+  (cytoplasm)
   Genes: YALI0B07227g

851. exo-1,3-beta-glucan glucohydrase
   (1->3)-beta-D-glucan + H2O => D-glucose  (extracellular)
   Genes: YALI0E34155g or YALI0F05390g or YALI0B03564g or YALI0A07142g or YALI0C12056g or YALI0B17996g

852. farnesyltransferase to proteins with CAAX motif at C-terminus, where X={ser,cys,Met,ala}
   farnesyl diphosphate + protein with CAAX motif at C terminal, X={Ser,Cys,Met,Ala} <=> farnesylated protein with AAX motif at C terminal, X={Ser,Cys,Met,Ala}  (endoplasmic reticulum)
   Genes: YALI0D14762g and YALI0B16126g

853. C-terminal processing of farnesylated proteins I
   farnesylated protein with AAX motif at C terminal, X={Ser,Cys,Met,Ala} <=> farnesylated protein with hydroxyl C-terminal  (endoplasmic reticulum)
   Genes: YALI0F11033g

854. C-terminal processing of farnesylated proteins II
   farnesylated protein with hydroxyl C-terminal <=> farnesylated protein with methylated C-terminal  (endoplasmic reticulum)
   Genes: YALI0E22913g

855. farnesyltransferase to proteins with CAAX motif at C-terminus, where X={ser,cys,Met,ala}
   farnesyl diphosphate + protein with CAAX motif at C terminal, X={Leu,Phe} <=> geranylgeranylated protein with AAX motif at C terminal, X={Leu,Phe}  (endoplasmic reticulum)
   Genes: YALI0E09276g and YALI0B16126g

856. C-terminal processing of geranylgeranylated proteins I
   geranylgeranylated protein with AAX motif at C terminal, X={Leu,Phe} <=> geranylgeranylated protein with hydroxyl C-terminal  (endoplasmic reticulum)
   Genes: YALI0F11033g

857. C-terminal processing of geranylgeranylated proteins II
   geranylgeranylated protein with hydroxyl C-terminal <=> geranylgeranylated protein with methylated C-terminal  (endoplasmic reticulum)
   Genes: YALI0E22913g

858. fatty acid oxidation
   8 CoA + 8 NAD + NADPH + oleoyl-CoA + 8 oxygen + 8 H2O => 9 acetyl-CoA + 7 H+ + 8 hydrogen peroxide + 8 NADH + NADP(+)  (peroxisome)
   Genes: (YALI0C23859g or YALI0D24750g or YALI0E06567g or YALI0E27654g or YALI0E32835g or YALI0F10857g) and YALI0E18568g and YALI0E15378g and YALI0F22121g and YALI0C03003g

859. fatty acid oxidation
   8 CoA + 8 NAD + oleoyl-CoA + 7 oxygen + 8 H2O => 9 acetyl-CoA + 8 H+ + 7 hydrogen peroxide + 8 NADH  (peroxisome)
   Genes: (YALI0C23859g or YALI0D24750g or YALI0E06567g or YALI0E27654g or YALI0E32835g or YALI0F10857g) and YALI0E18568g and YALI0E15378g and YALI0F22121g

860. fatty acid oxidation
   8 CoA + 8 NAD + 2 NADPH + octadec-9-ynoyl-CoA + 8 oxygen + 8 H2O => 9 acetyl-CoA + 6 H+ + 8 hydrogen peroxide + 8 NADH + 2 NADP(+)  (peroxisome)
   Genes: (YALI0C23859g or YALI0D24750g or YALI0E06567g or YALI0E27654g or YALI0E32835g or YALI0F10857g) and YALI0E18568g and YALI0E15378g and YALI0F22121g and YALI0C03003g

861. fatty acid oxidation
   8 CoA + 8 NAD + NADPH + octadec-9-ynoyl-CoA + 7 oxygen + 8 H2O => 9 acetyl-CoA + 7 H+ + 7 hydrogen peroxide + 8 NADH + NADP(+)  (peroxisome)
   Genes: (YALI0C23859g or YALI0D24750g or YALI0E06567g or YALI0E27654g or YALI0E32835g or YALI0F10857g) and YALI0E18568g and YALI0E15378g and YALI0F22121g and YALI0C03003g

862. fatty acid oxidation
   8 CoA + 8 NAD + octadec-9-ynoyl-CoA + 6 oxygen + 8 H2O => 9 acetyl-CoA + 8 H+ + 6 hydrogen peroxide + 8 NADH  (peroxisome)
   Genes: (YALI0C23859g or YALI0D24750g or YALI0E06567g or YALI0E27654g or YALI0E32835g or YALI0F10857g) and YALI0E18568g and YALI0E15378g and YALI0F22121g

863. fatty-acid--CoA ligase (n-C26:0)
   ATP + cerotate + CoA <=> AMP + pyrophosphate + hexacosanoyl-CoA  (peroxisome)
   Genes: YALI0E16016g

864. acyl-CoA oxidase (hexacanoyl-CoA)
   hexacosanoyl-CoA + oxygen => hydrogen peroxide + trans-hexacos-2-enoyl-CoA  (peroxisome)
   Genes: YALI0E32835g or YALI0E06567g or YALI0D24750g or YALI0C23859g or YALI0E27654g or YALI0F10857g

865. 3-hydroxyacyl-CoA dehydratase (3-hydroxyhexacosyl-CoA)
   trans-hexacos-2-enoyl-CoA + H2O <=> (S)-3-hydroxyhexacosanoyl-CoA  (peroxisome)
   Genes: YALI0E15378g

866. 3-hydroxyacyl-CoA dehydrogenase (3-oxohexacosyl-CoA)
   (S)-3-hydroxyhexacosanoyl-CoA + NAD <=> 3-oxohexacosanoyl-CoA + H+ + NADH  (peroxisome)
   Genes: YALI0E15378g

867. acetyl-CoA acyltransferase (tetracosanoyl-CoA)
   3-oxohexacosanoyl-CoA + CoA => acetyl-CoA + tetracosanoyl-CoA  (peroxisome)
   Genes: YALI0E18568g

868. fatty acid oxidation (tetradecansoyl-CoA)
   3 CoA + 3 NAD + 3 oxygen + tetracosanoyl-CoA + 3 H2O => 3 acetyl-CoA + 3 H+ + 3 hydrogen peroxide + 3 NADH + stearoyl-CoA  (peroxisome)
   Genes: YALI0E15378g and YALI0E18568g and (YALI0E32835g or YALI0E06567g or YALI0D24750g or YALI0C23859g or YALI0E27654g or YALI0F10857g)

869. acyl-CoA oxidase (octadecanoyl-CoA)
   oxygen + stearoyl-CoA => hydrogen peroxide + trans-octadec-2-enoyl-CoA  (peroxisome)
   Genes: YALI0E32835g or YALI0E06567g or YALI0D24750g or YALI0C23859g or YALI0E27654g or YALI0F10857g

870. peroxisomal acyl-CoA thioesterase
   stearoyl-CoA + H2O => CoA + H+ + stearate  (peroxisome)
   Genes: YALI0F14729g

871. fatty-acid--CoA ligase (n-C24:0)
   ATP + CoA + lignoceric acid <=> AMP + pyrophosphate + tetracosanoyl-CoA  (peroxisome)
   Genes: YALI0E16016g

872. peroxisomal acyl-CoA thioesterase
   tetracosanoyl-CoA + H2O => CoA + H+ + lignoceric acid  (peroxisome)
   Genes: YALI0F14729g

873. fatty-acid--CoA ligase (tetradecenoate)
   ATP + CoA + myristoleate <=> AMP + pyrophosphate + tetradecenoyl-CoA  (peroxisome)
   Genes: YALI0D17864g

874. fatty acid oxidation
   6 CoA + 6 NAD + 5 oxygen + tetradecenoyl-CoA + 6 H2O => 7 acetyl-CoA + 6 H+ + 5 hydrogen peroxide + 6 NADH  (peroxisome)
   Genes: (YALI0C23859g or YALI0D24750g or YALI0E06567g or YALI0E27654g or YALI0E32835g or YALI0F10857g) and YALI0E18568g and YALI0E15378g and YALI0F22121g